Type: peptide

Targets:
- CRF2 receptor [Crhr2] (agonist, full agonist; pKd 8.7; mouse; PMID 11416224)
- CRF2 receptor [Crhr2] (agonist, full agonist; pKd 8.3; rat; PMID 11416224)

Ligand: urocortin 3